# putative phosphoserine phosphatase / 1-acylglycerol-3-phosphate O-acyltransferase
KEGG ortholog K15781
Symbol: serB-plsC
EC: 3.1.3.3, 2.3.1.51

Functional classification:
- KEGG Orthology (KO) > Not Included in Pathway or Brite > Unclassified: metabolism > Enzymes with EC numbers
- Enzymes > 2. Transferases > 2.3  Acyltransferases > 2.3.1  Transferring groups other than aminoacyl groups > 2.3.1.51  1-acylglycerol-3-phosphate O-acyltransferase
- Enzymes > 3. Hydrolases > 3.1  Acting on ester bonds > 3.1.3  Phosphoric-monoester hydrolases > 3.1.3.3  phosphoserine phosphatase

Genes in model organisms:
- Mycobacterium tuberculosis H37Rv: plsC

Cross-references:
- GO: 0036424 0003841
